Pathway figure: Protective Role of microRNA-31 in Acetaminophen-Induced Liver Injury: A Negative Regulator of c-Jun N-Terminal Kinase (JNK) Signaling Pathway
Paper: PMC8550922
Automatic matches of the figure's words to Homo sapiens gene names (unchecked): CYP2E1, KIN, CDC42, AGO2
